TRNA-queuosine biosynthesis in Neisseria gonorrhoeae (strain NCCP11945)

Class: tRNA modification

Member: NADPH-dependent 7-cyano-7-deazaguanine reductase, gene queF (NGK_2073), UniProt B4RNP9, EC 1.7.1.13
  7-aminomethyl-7-carbaguanine + 2 NADP(+) = 7-cyano-7-carbaguanine + 2 NADPH + 3 H(+) [RHEA:13409]
  Location: Cytoplasm
  Evidence for the pathway: by sequence model
Member: Queuine tRNA-ribosyltransferase, gene tgt (NGK_0442), UniProt B4RJY2, EC 2.4.2.29
  7-aminomethyl-7-carbaguanine + guanosine(34) in tRNA = 7-aminomethyl-7-carbaguanosine(34) in tRNA + guanine [RHEA:24104]
  Cofactors: Zn(2+)
  Evidence for the pathway: by sequence model
